Organism: Homo sapiens
Source: miRTarBase
Content: experimentally tested microRNA to target interactions; genes are those of the organism named

Weak evidence from CLASH, PMID 23622248 (10):
- TRIT1 (tRNA isopentenyltransferase 1)
- OPA3 (outer mitochondrial membrane lipid metabolism regulator OPA3)
- VASP (vasodilator stimulated phosphoprotein)
- NIPA2 (NIPA magnesium transporter 2)
- AIPL1 (AIP like 1 HSP90 co-chaperone)
- RPS8 (ribosomal protein S8)
- CCNDBP1 (cyclin D1 binding protein 1)
- SPRY1 (sprouty RTK signaling antagonist 1)
- H1-5 (H1.5 linker histone, cluster member)
- CTC1 (CST telomere replication complex component 1)

Weak evidence from HITS-CLIP, PMID 19536157 (3):
- KHSRP (KH-type splicing regulatory protein)
- PPP6R1 (protein phosphatase 6 regulatory subunit 1)
- THBS2 (thrombospondin 2)

Weak evidence from HITS-CLIP, PMID 23824327 (21):
- ALDOA (aldolase, fructose-bisphosphate A)
- ATP9A (ATPase phospholipid transporting 9A)
- BMPR2 (bone morphogenetic protein receptor type 2)
- CACNG8 (calcium voltage-gated channel auxiliary subunit gamma 8)
- CFAP97D1 (CFAP97 domain containing 1)
- CMBL (carboxymethylenebutenolidase homolog)
- COX20 (cytochrome c oxidase assembly factor COX20)
- DPF3 (double PHD fingers 3)
- GDAP1L1 (ganglioside induced differentiation associated protein 1 like 1)
- LRCH3 (leucine rich repeats and calponin homology domain containing 3)
- OLIG3 (oligodendrocyte transcription factor 3)
- PDLIM3 (PDZ and LIM domain 3)
- POLQ (DNA polymerase theta)
- SRM (spermidine synthase)
- TAB1 (TGF-beta activated kinase 1 (MAP3K7) binding protein 1)
- VPS18 (VPS18 core subunit of CORVET and HOPS complexes)
- WDR12 (WD repeat domain 12)
- WNT4 (Wnt family member 4)
- ZBTB7A (zinc finger and BTB domain containing 7A)
- ZNF682 (zinc finger protein 682)
- ZYG11B (zyg-11 family member B, cell cycle regulator)

Weak evidence from HITS-CLIP, PMID 24906430 (2):
- ACSM2A (acyl-CoA synthetase medium chain family member 2A)
- CD300E (CD300e molecule)

Weak evidence from HITS-CLIP, PMID 27418678 (1):
WASF2

Weak evidence from PAR-CLIP, PMID 20371350 (1):
ARF6

Weak evidence from PAR-CLIP, PMID 26701625 (1):
NACC1

microRNA: hsa-miR-3615
